A mathematical model

Component membrane
  values: V = -50 millivolt, C = 0.021 nanoF, i_app = 0 nanoA
  d(V)/dtime = (-(i_Na + i_NaP + i_K + i_leak) + i_tonic_e + i_app) / C
Component fast_sodium_current
  values: E_Na = 50 millivolt, g_Na = 28 nanoS
  i_Na = g_Na * m_infinity^3 * (1 - n) * 1 / 1000 * (V - E_Na)
Component fast_sodium_current_m_gate
  values: theta_m = -34 millivolt, omega_m = -5 millivolt
  m_infinity = 1 / (1 + exp((V - theta_m) / omega_m))
Component potassium_current
  values: g_K = 11.2 nanoS, E_K = -85 millivolt
  i_K = g_K * n^4 * 1 / 1000 * (V - E_K)
Component potassium_current_n_gate
  values: n = 0.01, tau_n_max = 10 millisecond, theta_n = -29 millivolt, omega_n = -4 millivolt
  d(n)/dtime = (n_infinity - n) / tau_n
  n_infinity = 1 / (1 + exp((V - theta_n) / omega_n))
  tau_n = tau_n_max / cosh((V - theta_n) / (2 * omega_n))
Component persistent_sodium_current
  values: g_NaP = 2.5 nanoS
  i_NaP = g_NaP * m_infinity * h * 1 / 1000 * (V - E_Na)
Component persistent_sodium_current_m_gate
  values: theta_m = -45.1 millivolt, omega_m = -6 millivolt
  m_infinity = 1 / (1 + exp((V - theta_m) / omega_m))
Component persistent_sodium_current_h_gate
  values: h = 0.92, tau_h_max = 10000 millisecond, theta_h = -53 millivolt, omega_h = 6 millivolt
  d(h)/dtime = (h_infinity - h) / tau_h
  h_infinity = 1 / (1 + exp((V - theta_h) / omega_h))
  tau_h = tau_h_max / cosh((V - theta_h) / (2 * omega_h))
Component leakage_current
  values: g_leak = 2.2 nanoS, E_leak = -57.5 millivolt
  i_leak = g_leak * 1 / 1000 * (V - E_leak)
Component tonic_current
  values: g_tonic_e = 0.2 nanoS, E_syn_e = 0 millivolt
  i_tonic_e = g_tonic_e * 1 / 1000 * (V - E_syn_e)

This is Intrinsic Bursters Increase the Robustness of Rythm Generation in an Excitatory Network (CellML model, repository ModelEngineering/ExplorerSB).

Publication: PMID 17167061

This CellML model runs in OpenCell and COR to reproduce the published results (Figure 2B where g_tonic = 0.2 nS and g_NaP = 2.5 nS, note that E_L = -57.5 mv in accordance with the original Butera 1999 model). The CellML model should be run for a duration of 20000 ms with a step size of 0.1 ms and a high point density of 100000 points/graph. This model represents a single pacemaker cell.
Abstract: The pre-Botzinger complex (pBC) is a vital subcircuit of the respiratory central pattern generator. Although the existence of neurons with pacemaker-like bursting properties in this network is not questioned, their role in network rhythmogenesis is unresolved. Modeling is ideally suited to address this debate because of the ease with which biophysical parameters of individual cells and network architecture can be manipulated. We modeled the parameter variability of experimental data from pBC bursting pacemaker and nonpacemaker neurons using a modified version of our previously developed pBC neuron and network models. To investigate the role of pacemakers in networkwide rhythmogenesis, we simulated networks of these neurons and varied the fraction of the population made up of pacemakers. For each number of pacemaker neurons, we varied the amount of tonic drive to the network and measured the frequency of synchronous networkwide bursting produced. Both excitatory networks with all-to-all coupling and sparsely connected networks were explored for several levels of synaptic coupling strength. Networks containing only nonpacemakers were able to produce networkwide bursting, but with a low probability of bursting and low input and output ranges. The results indicate that inclusion of pacemakers in an excitatory network increases robustness of the network by more than tripling the input and output ranges compared with networks containing no pacemakers. The largest increase in dynamic range occurs when the number of pacemakers in the network is greater than 20% of the population. Experimental tests of the model predictions are proposed.
The original paper reference is cited below:
Intrinsic Bursters Increase the Robustness of Rythm Generation in an Excitatory Network, L.K. Purvis, J.C. Smith, H. Koizumi, R.J. Butera 2007, Journal of Neurophysiology, 97, 1515-1526. PubMed ID: 17167061